Levodopa
Macaca fascicularis, Comparative Toxicogenomics Database, MeSH D007980

Interactions in context:
- [1-Methyl-4-phenyl-1,2,3,6-tetrahydropyridine co-treated with Levodopa] results in increased expression of DRD1 protein (PMID 15514976)
- Levodopa inhibits the reaction [1-Methyl-4-phenyl-1,2,3,6-tetrahydropyridine results in increased expression of DRD2 mRNA] (PMID 8915594)
- [1-Methyl-4-phenyl-1,2,3,6-tetrahydropyridine co-treated with Levodopa] results in increased expression of DRD3 protein (PMID 12740572)
- [1-Methyl-4-phenyl-1,2,3,6-tetrahydropyridine co-treated with Levodopa] results in increased expression of GRM5 mRNA (PMID 20132464)
- [1-Methyl-4-phenyl-1,2,3,6-tetrahydropyridine co-treated with Levodopa] results in increased expression of GRM5 protein (PMID 20132464)
- Levodopa inhibits the reaction [1-Methyl-4-phenyl-1,2,3,6-tetrahydropyridine results in decreased expression of PDYN mRNA] (PMID 16950226)
- [Levodopa co-treated with besonprodil] inhibits the reaction [1-Methyl-4-phenyl-1,2,3,6-tetrahydropyridine results in increased expression of PENK mRNA] (PMID 16127720)
- Levodopa inhibits the reaction [1-Methyl-4-phenyl-1,2,3,6-tetrahydropyridine results in increased expression of PENK mRNA] (PMID 16950226)
